Curated chemical-gene interactions, Comparative Toxicogenomics Database
Organism: Homo sapiens

The compound binds to protein:
- CYSLTR1 (PMID 10825389)

Interactions in context:
- the compound inhibits the reaction [Leukotriene C4 binds to CYSLTR1 protein] (PMID 10825389)
- the compound inhibits the reaction [Leukotriene D4 binds to CYSLTR1 protein] (PMID 10825389)

Compound: CGP 57698 (MeSH C112382)
